fosbretabulin
Rattus norvegicus, Comparative Toxicogenomics Database, MeSH C058728

Effects on cell and tissue processes:
- fosbretabulin results in decreased cell population proliferation, in Embryonic Structures, Aorta, Muscle, Smooth, Cell Line (PMID 22044164)
- fosbretabulin results in decreased cell population proliferation, in Aorta, Muscle, Smooth, Cell Line (PMID 22044164)
